Ortholog: neogenin
KEGG ortholog K06766
Symbol: NEO1

[Pathways]
* TGF-beta signaling pathway (map04350)
* Axon guidance (map04360)
* Cell adhesion molecules (map04514)

[Functional classification]
* KEGG Orthology (KO) > Brite Hierarchies > Protein families: signaling and cellular processes > Cell adhesion molecules
* Cell adhesion molecules > Immunoglobulin superfamily > DCC/UNC5 family

[Genes in model organisms]
* Homo sapiens (human): NEO1
* Mus musculus (house mouse): Neo1
* Rattus norvegicus (rat): Neo1
* Danio rerio (zebrafish): neo1b, neo1a

[References]
* Meyerhardt JA et al. Identification and characterization of neogenin, a DCC-related gene. Oncogene 14:1129-36 (1997) PMID:9121761
